Target: PRR5
Organism: Homo sapiens
Identifier: P85299
Protein name: Proline-rich protein 5

Regulation collected from pathway and interaction resources:
PRKCA (Protein kinase C alpha type) acts on PRR5 [ACSN; PMID 18851840, 20027184, 21474067]
Signalling regulators without a cited paper, each acts on PRR5: CHEK1 [PhosphoSite, iPTMnet]
Signalling regulators without a cited paper, each activates PRR5: TSC1, TSC2 [Wang]
ZNF263 (Zinc finger protein 263) regulates transcription of PRR5 [PAZAR, ReMap, DoRothEA confidence B; PMID 19887448]
Phosphorylation at Ser240 by CHEK1 [PhosphoSite]
Phosphorylation at Ser263 by CHEK1 [PhosphoSite]
Binding partners, no direction known: DLG1 [HINT, IntAct; PMID 24550280, 30126976]; MAPKAP1 [InnateDB, Wang; PMID 17461779]; MLST8 [InnateDB, Wang; PMID 17461779]; MTOR [InnateDB, Wang; PMID 17461779, 17599906]; RICTOR [InnateDB, KEGG, Wang; PMID 17461779, 17599906, 18925875]

Intercellular roles and location: intracellular